Organism: Homo sapiens
Type: enzyme
EC: 2.7.11.1
Location: Nucleus; Cytoplasm
General function: Involved in protein kinase activity
Specific function: Seems to negatively regulate apoptosis by promoting FADD phosphorylation. Enhances androgen receptor-mediated transcription. May act as a transcriptional corepressor for NK homeodomain transcription factors
Domains: Pkinase (PF00069)

## Associated metabolites
Adenosine triphosphate; ADP

## Gene Ontology
Function: catalytic activity; protein serine/threonine kinase activity; protein kinase activity; atp binding; adenyl nucleotide binding; binding; transferase activity; transferase activity, transferring phosphorus-containing groups; kinase activity; nucleoside binding; purine nucleoside binding; adenyl ribonucleotide binding
Process: phosphorus metabolic process; phosphate metabolic process; phosphorylation; cellular metabolic process; protein amino acid phosphorylation; metabolic process

## References
PMID 15592455, PMID 19369195, PMID 18083107, PMID 16554811, PMID 19534553, PMID 17344846, PMID 9373137, PMID 11034606, PMID 9725910, PMID 10961991, PMID 14766760

Protein: Homeodomain-interacting protein kinase 3 (gene HIPK3, UniProt Q9H422, HMDBP01260, locus 11p13); also called ANPK, Androgen receptor-interacting nuclear protein kinase, FIST, Fas-interacting serine/threonine-protein kinase, Homolog of protein kinase YAK1